Data on one enzyme class from the literature (BRENDA)
Reaction: L-allo-threonine = glycine + acetaldehyde

Natural substrates and products:
- L-allo-threonine -> glycine + acetaldehyde; Aeromonas jandaei, Aeromonas jandaei DK-39 [Kataoka 1997]

Substrates and products:
- no activity with L-threonine or L-serine; Aeromonas jandaei, Aeromonas jandaei DK-39 [Kataoka 1997]
- DL-beta-hydroxynorvaline + H2O -> glycine + propionaldehyde (Vmax/KM is 4% compared to DL-threo-3,4-dihydroxyphenylserine); Aeromonas jandaei, Aeromonas jandaei DK-39 [Kataoka 1997]
- DL-threo-3,4-dihydroxyphenylserine + H2O -> glycine + 3,4-dihydroxybenzaldehyde; Aeromonas jandaei, Aeromonas jandaei DK-39 [Kataoka 1997]
- DL-threo-beta-phenylserine + H2O -> glycine + benzaldehyde (Vmax/KM is 33% compared to DL-threo-3,4-dihydroxyphenylserine); Aeromonas jandaei [Kataoka 1997]
- glycine + acetaldehyde <=> L-allo-threonine; Aeromonas jandaei [Fesko 2018]
- glycine + benzyladehyde <=> L-beta-phenylserine; Aeromonas jandaei [Fesko 2018]
- L-allo-threonine -> glycine + acetaldehyde (Vmax/KM is 97% compared to DL-threo-3,4-dihydroxyphenylserine); Aeromonas jandaei, Aeromonas jandaei DK-39 [Kataoka 1997]
- L-allo-threonine <=> glycine + acetaldehyde; Aeromonas jandaei, Aeromonas jandaei DK-39 [Liu 1997, Qin 2014, Fesko 2018]
- L-beta-phenylserine <=> glycine + benzyladehyde; Aeromonas jandaei [Fesko 2018]
- L-threonine <=> glycine + acetaldehyde (low activity); Aeromonas jandaei, Aeromonas jandaei DK-39 [Qin 2014]

Cofactors:
- pyridoxal 5'-phosphate (Lys199 probably functions as an essential catalytic residue forming an internal Schiff base with pyridoxal 5'-phosphate of the enzyme to catalyze the reversible aldol reaction); Aeromonas jandaei [Liu 1997]
- pyridoxal 5'-phosphate (dependent on); Aeromonas jandaei [Qin 2014, Fesko 2018]
- pyridoxal 5'-phosphate (required); Aeromonas jandaei [Kataoka 1997]

Inhibitors (-):
- 4-chloromercuribenzoate (1 mM, 76% inhibition); Aeromonas jandaei [Kataoka 1997]
- 5,5'-dithiobis(2-nitrobenzoic acid) (1 mM, 100% inhibition); Aeromonas jandaei [Kataoka 1997]
- Acriflavine (1 mM, 65% inhibition); Aeromonas jandaei [Kataoka 1997]
- Ag2SO4 (1 mM, 100% inhibition); Aeromonas jandaei [Kataoka 1997]
- AlCl3 (1 mM, 69% inhibition); Aeromonas jandaei [Kataoka 1997]
- CdCl2 (1 mM, 80% inhibition); Aeromonas jandaei [Kataoka 1997]
- D-(-)-penicillamine (1 mM, 87% inhibition); Aeromonas jandaei [Kataoka 1997]
- FeCl3 (1 mM, 100% inhibition); Aeromonas jandaei [Kataoka 1997]
- FeSO4 (1 mM, 100% inhibition); Aeromonas jandaei [Kataoka 1997]
- HgCl2 (1 mM, 99% inhibition); Aeromonas jandaei [Kataoka 1997]
- hydroxylamine (1 mM, 100% inhibition); Aeromonas jandaei [Kataoka 1997]
- iodoacetamide (1 mM, 56% inhibition); Aeromonas jandaei [Kataoka 1997]
- N-bromosuccinimide (1 mM, 89% inhibition); Aeromonas jandaei [Kataoka 1997]
- phenylhydrazine (1 mM, 91% inhibition); Aeromonas jandaei [Kataoka 1997]
- Semicarbazide (1 mM, 63% inhibition); Aeromonas jandaei [Kataoka 1997]
- ZnSO4 (1 mM, 98% inhibition); Aeromonas jandaei [Kataoka 1997]

KM:
- 0.2 mM for L-allo-threonine (pH 8.0, 25°C, mutant enzyme G200S); Aeromonas jandaei [Fesko 2018]
- 0.36 mM for L-allo-threonine (pH 8.0, 30°C, mutant enzyme K51A); Aeromonas jandaei [Liu 1997]
- 0.37 mM for L-allo-threonine (pH 8.0, 30°C, wild-type enzyme); Aeromonas jandaei [Liu 1997]
- 0.38 mM for L-allo-threonine (pH 8.0, 30°C, mutant enzyme K224A); Aeromonas jandaei [Liu 1997]
- 0.386 mM for L-allo-threonine (pH 8.0, 30°C, mutant enzyme H128Y/S292R); Aeromonas jandaei [Qin 2014]
- 0.402 mM for L-allo-threonine (pH 8.0, 30°C, mutant enzyme H128Y); Aeromonas jandaei [Qin 2014]
- 0.444 mM for L-allo-threonine (pH 8.0, 30°C, mutant enzyme S292R); Aeromonas jandaei [Qin 2014]
- 0.5 mM for L-allo-threonine (pH 8.0, 25°C, mutant enzyme C196T); Aeromonas jandaei [Fesko 2018]
- 0.5 mM for L-allo-threonine (pH 8.0, 25°C, wild-type enzyme); Aeromonas jandaei [Fesko 2018]
- 0.513 mM for L-allo-threonine (pH 8.0, 30°C, wild-type enzyme); Aeromonas jandaei [Qin 2014]
- 0.8 mM for L-beta-Phenylserine (pH 8.0, 25°C, mutant enzyme N64I); Aeromonas jandaei [Fesko 2018]
- 1 mM for L-beta-Phenylserine (pH 8.0, 25°C, mutant enzyme N64E); Aeromonas jandaei [Fesko 2018]
- 1.2 mM for L-allo-threonine (pH 8.0, 25°C, mutant enzyme D168S); Aeromonas jandaei [Fesko 2018]
- 1.2 mM for L-beta-Phenylserine (pH 8.0, 25°C, mutant enzyme E138A); Aeromonas jandaei [Fesko 2018]
- 1.3 mM for L-beta-Phenylserine (pH 8.0, 25°C, mutant enzyme D168V); Aeromonas jandaei [Fesko 2018]
- 1.45 mM for L-allo-threonine (pH 7.4, temperature not specified in the publication); Aeromonas jandaei [Kataoka 1997]
- 11.5 mM for L-allo-threonine (pH 8.0, 25°C, mutant enzyme H85F); Aeromonas jandaei [Fesko 2018]
- 14.8 mM for L-allo-threonine (pH 8.0, 25°C, mutant enzyme H85Y); Aeromonas jandaei [Fesko 2018]
- 17 mM for L-beta-Phenylserine (pH 8.0, 25°C, mutant enzyme R171Q); Aeromonas jandaei [Fesko 2018]
- 18 mM for L-allo-threonine (pH 8.0, 25°C, mutant enzyme R171F); Aeromonas jandaei [Fesko 2018]
- 19.6 mM for DL-threo-beta-phenylserine (pH 7.4, temperature not specified in the publication); Aeromonas jandaei [Kataoka 1997]
- 2.1 mM for L-beta-Phenylserine (pH 8.0, 25°C, mutant enzyme G200S); Aeromonas jandaei [Fesko 2018]
- 2.3 mM for L-allo-threonine (pH 8.0, 25°C, mutant enzyme E138A); Aeromonas jandaei [Fesko 2018]
- 2.6 mM for L-allo-threonine (pH 8.0, 25°C, mutant enzyme D168N); Aeromonas jandaei [Fesko 2018]
- 2.7 mM for L-allo-threonine (pH 8.0, 25°C, mutant enzyme D168V); Aeromonas jandaei [Fesko 2018]
- 2.7 mM for L-allo-threonine (pH 8.0, 25°C, mutant enzyme K199R); Aeromonas jandaei [Fesko 2018]
- 27.8 mM for DL-beta-hydroxynorvaline (pH 7.4, temperature not specified in the publication); Aeromonas jandaei [Kataoka 1997]
- 28 mM for L-allo-threonine (pH 8.0, 25°C, mutant enzyme R313H); Aeromonas jandaei [Fesko 2018]
- 3.27 mM for L-threonine (pH 8.0, 30°C, mutant enzyme H128Y/S292R); Aeromonas jandaei [Qin 2014]
- 3.7 mM for L-beta-Phenylserine (pH 8.0, 25°C, mutant enzyme C196T); Aeromonas jandaei [Fesko 2018]
- 3.7 mM for L-beta-Phenylserine (pH 8.0, 25°C, wild-type enzyme); Aeromonas jandaei [Fesko 2018]
- 3.8 mM for L-allo-threonine (pH 8.0, 25°C, mutant enzyme N64I); Aeromonas jandaei [Fesko 2018]
- 3.8 mM for L-beta-Phenylserine (pH 8.0, 25°C, mutant enzyme H85Y); Aeromonas jandaei [Fesko 2018]
- 31.6 mM for L-threonine (pH 8.0, 30°C, wild-type enzyme); Aeromonas jandaei [Qin 2014]
- 32.7 mM for L-threonine (pH 8.0, 30°C, mutant enzyme S292R); Aeromonas jandaei [Qin 2014]
- 4.1 mM for L-beta-Phenylserine (pH 8.0, 25°C, mutant enzyme D168S); Aeromonas jandaei [Fesko 2018]
- 4.1 mM for L-beta-Phenylserine (pH 8.0, 25°C, mutant enzyme R231A); Aeromonas jandaei [Fesko 2018]
- 4.48 mM for L-threonine (pH 8.0, 30°C, mutant enzyme H128Y); Aeromonas jandaei [Qin 2014]
- 4.6 mM for L-beta-Phenylserine (pH 8.0, 25°C, mutant enzyme H85F); Aeromonas jandaei [Fesko 2018]
- 4.8 mM for L-beta-Phenylserine (pH 8.0, 25°C, mutant enzyme S198H); Aeromonas jandaei [Fesko 2018]
- 5.2 mM for L-beta-Phenylserine (pH 8.0, 25°C, mutant enzyme R313H); Aeromonas jandaei [Fesko 2018]
- 5.7 mM for L-allo-threonine (pH 8.0, 25°C, mutant enzyme N64E); Aeromonas jandaei [Fesko 2018]
- 5.7 mM for L-allo-threonine (pH 8.0, 25°C, mutant enzyme S198H); Aeromonas jandaei [Fesko 2018]
- 6.77 mM for DL-threo-3,4-Dihydroxyphenylserine (pH 7.4, temperature not specified in the publication); Aeromonas jandaei [Kataoka 1997]
- 69 mM for L-allo-threonine (pH 8.0, 25°C, mutant enzyme R171Q); Aeromonas jandaei [Fesko 2018]
- 7 mM for L-beta-Phenylserine (pH 8.0, 25°C, mutant enzyme R171F); Aeromonas jandaei [Fesko 2018]
- 7.5 mM for L-allo-threonine (pH 8.0, 25°C, mutant enzyme R231A); Aeromonas jandaei [Fesko 2018]

kcat:
- 0.01 s-1 for L-allo-threonine (pH 8.0, 25°C, mutant enzyme H85Y); Aeromonas jandaei [Fesko 2018]
- 0.02 s-1 for L-allo-threonine (pH 8.0, 25°C, mutant enzyme D168V); Aeromonas jandaei [Fesko 2018]
- 0.05 s-1 for L-allo-threonine (pH 8.0, 25°C, mutant enzyme D168N); Aeromonas jandaei [Fesko 2018]
- 0.05 s-1 for L-allo-threonine (pH 8.0, 25°C, mutant enzyme H85F); Aeromonas jandaei [Fesko 2018]
- 0.08 s-1 for L-allo-threonine (pH 8.0, 25°C, mutant enzyme K199R); Aeromonas jandaei [Fesko 2018]
- 0.08 s-1 for L-beta-Phenylserine (pH 8.0, 25°C, mutant enzyme N64E); Aeromonas jandaei [Fesko 2018]
- 0.17 s-1 for L-beta-Phenylserine (pH 8.0, 25°C, mutant enzyme R171F); Aeromonas jandaei [Fesko 2018]
- 0.2 s-1 for L-beta-Phenylserine (pH 8.0, 25°C, mutant enzyme H85Y); Aeromonas jandaei [Fesko 2018]
- 0.2 s-1 for L-beta-Phenylserine (pH 8.0, 25°C, mutant enzyme N64I); Aeromonas jandaei [Fesko 2018]
- 0.2 s-1 for L-beta-Phenylserine (pH 8.0, 25°C, mutant enzyme R171Q); Aeromonas jandaei [Fesko 2018]
- 0.23 s-1 for L-allo-threonine (pH 8.0, 25°C, mutant enzyme R171F); Aeromonas jandaei [Fesko 2018]
- 0.3 s-1 for L-allo-threonine (pH 8.0, 25°C, mutant enzyme N64E); Aeromonas jandaei [Fesko 2018]
- 0.3 s-1 for L-beta-Phenylserine (pH 8.0, 25°C, mutant enzyme H85F); Aeromonas jandaei [Fesko 2018]
- 0.32 s-1 for L-beta-Phenylserine (pH 8.0, 25°C, mutant enzyme R313H); Aeromonas jandaei [Fesko 2018]
- 0.42 s-1 for L-allo-threonine (pH 8.0, 25°C, mutant enzyme D168S); Aeromonas jandaei [Fesko 2018]
- 0.47 s-1 for L-allo-threonine (pH 8.0, 25°C, mutant enzyme R171Q); Aeromonas jandaei [Fesko 2018]
- 0.6 s-1 for L-beta-Phenylserine (pH 8.0, 25°C, mutant enzyme D168V); Aeromonas jandaei [Fesko 2018]
- 0.641 s-1 for L-threonine (pH 8.0, 30°C, wild-type enzyme); Aeromonas jandaei [Qin 2014]
- 0.7 s-1 for L-allo-threonine (pH 8.0, 25°C, mutant enzyme R231A); Aeromonas jandaei [Fesko 2018]
- 0.83 s-1 for L-beta-Phenylserine (pH 8.0, 25°C, mutant enzyme D168S); Aeromonas jandaei [Fesko 2018]
- 0.913 s-1 for L-threonine (pH 8.0, 30°C, mutant enzyme S292R); Aeromonas jandaei [Qin 2014]
- 1 s-1 for L-allo-threonine (pH 8.0, 25°C, mutant enzyme N64I); Aeromonas jandaei [Fesko 2018]
- 1.81 s-1 for L-threonine (pH 8.0, 30°C, mutant enzyme H128Y); Aeromonas jandaei [Qin 2014]
- 1.9 s-1 for L-beta-Phenylserine (pH 8.0, 25°C, mutant enzyme E138A); Aeromonas jandaei [Fesko 2018]
- 13.3 s-1 for L-allo-threonine (pH 8.0, 25°C, mutant enzyme C196T); Aeromonas jandaei [Fesko 2018]
- 13.6 s-1 for L-allo-threonine (pH 8.0, 25°C, mutant enzyme G200S); Aeromonas jandaei [Fesko 2018]
- 13.8 s-1 for L-allo-threonine (pH 8.0, 30°C, wild-type enzyme); Aeromonas jandaei [Qin 2014]
- 16.5 s-1 for L-allo-threonine (pH 8.0, 30°C, mutant enzyme H128Y); Aeromonas jandaei [Qin 2014]
- 18.3 s-1 for L-allo-threonine (pH 8.0, 30°C, mutant enzyme S292R); Aeromonas jandaei [Qin 2014]
- 2.14 s-1 for L-threonine (pH 8.0, 30°C, mutant enzyme H128Y/S292R); Aeromonas jandaei [Qin 2014]
- 2.3 s-1 for L-allo-threonine (pH 8.0, 25°C, mutant enzyme R313H); Aeromonas jandaei [Fesko 2018]
- 2.3 s-1 for L-beta-Phenylserine (pH 8.0, 25°C, mutant enzyme R231A); Aeromonas jandaei [Fesko 2018]
- 2.9 s-1 for L-allo-threonine (pH 8.0, 30°C, mutant enzyme K51A); Aeromonas jandaei [Liu 1997]
- 22 s-1 for L-allo-threonine (pH 8.0, 30°C, mutant enzyme H128Y/S292R); Aeromonas jandaei [Qin 2014]
- 3 s-1 for L-allo-threonine (pH 8.0, 30°C, mutant enzyme K224A); Aeromonas jandaei [Liu 1997]
- 3 s-1 for L-allo-threonine (pH 8.0, 30°C, wild-type enzyme); Aeromonas jandaei [Liu 1997]
- 3.9 s-1 for L-allo-threonine (pH 8.0, 25°C, mutant enzyme E138A); Aeromonas jandaei [Fesko 2018]
- 4.3 s-1 for L-beta-Phenylserine (pH 8.0, 25°C, mutant enzyme S198H); Aeromonas jandaei [Fesko 2018]
- 5.1 s-1 for L-allo-threonine (pH 8.0, 25°C, mutant enzyme S198H); Aeromonas jandaei [Fesko 2018]
- 60.5 s-1 for L-beta-Phenylserine (pH 8.0, 25°C, wild-type enzyme); Aeromonas jandaei [Fesko 2018]
- 74.4 s-1 for L-beta-Phenylserine (pH 8.0, 25°C, mutant enzyme G200S); Aeromonas jandaei [Fesko 2018]
- 8.67 s-1 for L-allo-threonine (pH 8.0, 25°C, wild-type enzyme); Aeromonas jandaei [Fesko 2018]
- 84 s-1 for L-beta-Phenylserine (pH 8.0, 25°C, mutant enzyme C196T); Aeromonas jandaei [Fesko 2018]

kcat/KM:
- 0.0007 mM-1 s-1 for L-allo-threonine (pH 8.0, 25°C, mutant enzyme H85Y); Aeromonas jandaei [Fesko 2018]
- 0.00203 mM-1 s-1 for L-threonine (pH 8.0, 30°C, wild-type enzyme); Aeromonas jandaei [Qin 2014]
- 0.0045 mM-1 s-1 for L-allo-threonine (pH 8.0, 25°C, mutant enzyme H85F); Aeromonas jandaei [Fesko 2018]
- 0.0068 mM-1 s-1 for L-allo-threonine (pH 8.0, 25°C, mutant enzyme R171Q); Aeromonas jandaei [Fesko 2018]
- 0.01 mM-1 s-1 for L-allo-threonine (pH 8.0, 25°C, mutant enzyme R171F); Aeromonas jandaei [Fesko 2018]
- 0.011 mM-1 s-1 for L-beta-Phenylserine (pH 8.0, 25°C, mutant enzyme R171Q); Aeromonas jandaei [Fesko 2018]
- 0.02 mM-1 s-1 for L-allo-threonine (pH 8.0, 25°C, mutant enzyme D168N); Aeromonas jandaei [Fesko 2018]
- 0.024 mM-1 s-1 for L-beta-Phenylserine (pH 8.0, 25°C, mutant enzyme R171F); Aeromonas jandaei [Fesko 2018]
- 0.0279 mM-1 s-1 for L-threonine (pH 8.0, 30°C, mutant enzyme S292R); Aeromonas jandaei [Qin 2014]
- 0.03 mM-1 s-1 for L-allo-threonine (pH 8.0, 25°C, mutant enzyme K199R); Aeromonas jandaei [Fesko 2018]
- 0.05 mM-1 s-1 for L-beta-Phenylserine (pH 8.0, 25°C, mutant enzyme H85Y); Aeromonas jandaei [Fesko 2018]
- 0.06 mM-1 s-1 for L-allo-threonine (pH 8.0, 25°C, mutant enzyme N64E); Aeromonas jandaei [Fesko 2018]
- 0.062 mM-1 s-1 for L-beta-Phenylserine (pH 8.0, 25°C, mutant enzyme R313H); Aeromonas jandaei [Fesko 2018]
- 0.063 mM-1 s-1 for L-beta-Phenylserine (pH 8.0, 25°C, mutant enzyme H85F); Aeromonas jandaei [Fesko 2018]
- 0.067 mM-1 s-1 for L-allo-threonine (pH 8.0, 25°C, mutant enzyme D168V); Aeromonas jandaei [Fesko 2018]
- 0.08 mM-1 s-1 for L-allo-threonine (pH 8.0, 25°C, mutant enzyme R313H); Aeromonas jandaei [Fesko 2018]
- 0.08 mM-1 s-1 for L-beta-Phenylserine (pH 8.0, 25°C, mutant enzyme N64E); Aeromonas jandaei [Fesko 2018]
- 0.09 mM-1 s-1 for L-allo-threonine (pH 8.0, 25°C, mutant enzyme R231A); Aeromonas jandaei [Fesko 2018]
- 0.2 mM-1 s-1 for L-beta-Phenylserine (pH 8.0, 25°C, mutant enzyme D168S); Aeromonas jandaei [Fesko 2018]
- 0.3 mM-1 s-1 for L-allo-threonine (pH 8.0, 25°C, mutant enzyme N64I); Aeromonas jandaei [Fesko 2018]
- 0.3 mM-1 s-1 for L-beta-Phenylserine (pH 8.0, 25°C, mutant enzyme N64I); Aeromonas jandaei [Fesko 2018]
- 0.35 mM-1 s-1 for L-allo-threonine (pH 8.0, 25°C, mutant enzyme D168S); Aeromonas jandaei [Fesko 2018]
- 0.4 mM-1 s-1 for L-beta-Phenylserine (pH 8.0, 25°C, mutant enzyme D168V); Aeromonas jandaei [Fesko 2018]
- 0.404 mM-1 s-1 for L-threonine (pH 8.0, 30°C, mutant enzyme H128Y); Aeromonas jandaei [Qin 2014]
- 0.6 mM-1 s-1 for L-beta-Phenylserine (pH 8.0, 25°C, mutant enzyme R231A); Aeromonas jandaei [Fesko 2018]
- 0.654 mM-1 s-1 for L-threonine (pH 8.0, 30°C, mutant enzyme H128Y/S292R); Aeromonas jandaei [Qin 2014]
- 0.9 mM-1 s-1 for L-allo-threonine (pH 8.0, 25°C, mutant enzyme S198H); Aeromonas jandaei [Fesko 2018]
- 0.9 mM-1 s-1 for L-beta-Phenylserine (pH 8.0, 25°C, mutant enzyme S198H); Aeromonas jandaei [Fesko 2018]
- 1.6 mM-1 s-1 for L-beta-Phenylserine (pH 8.0, 25°C, mutant enzyme E138A); Aeromonas jandaei [Fesko 2018]
- 1.7 mM-1 s-1 for L-allo-threonine (pH 8.0, 25°C, mutant enzyme E138A); Aeromonas jandaei [Fesko 2018]
- 16 mM-1 s-1 for L-beta-Phenylserine (pH 8.0, 25°C, wild-type enzyme); Aeromonas jandaei [Fesko 2018]
- 17 mM-1 s-1 for L-allo-threonine (pH 8.0, 25°C, wild-type enzyme); Aeromonas jandaei [Fesko 2018]
- 22 mM-1 s-1 for L-beta-Phenylserine (pH 8.0, 25°C, mutant enzyme C196T); Aeromonas jandaei [Fesko 2018]
- 26 mM-1 s-1 for L-allo-threonine (pH 8.0, 25°C, mutant enzyme C196T); Aeromonas jandaei [Fesko 2018]
- 26.9 mM-1 s-1 for L-allo-threonine (pH 8.0, 30°C, wild-type enzyme); Aeromonas jandaei [Qin 2014]
- 35 mM-1 s-1 for L-beta-Phenylserine (pH 8.0, 25°C, mutant enzyme G200S); Aeromonas jandaei [Fesko 2018]
- 41 mM-1 s-1 for L-allo-threonine (pH 8.0, 30°C, mutant enzyme H128Y); Aeromonas jandaei [Qin 2014]
- 41.2 mM-1 s-1 for L-allo-threonine (pH 8.0, 30°C, mutant enzyme S292R); Aeromonas jandaei [Qin 2014]
- 61 mM-1 s-1 for L-allo-threonine (pH 8.0, 25°C, mutant enzyme G200S); Aeromonas jandaei [Fesko 2018]
- 7.9 mM-1 s-1 for L-allo-threonine (pH 8.0, 30°C, mutant enzyme K224A); Aeromonas jandaei [Liu 1997]
- 8.1 mM-1 s-1 for L-allo-threonine (pH 8.0, 30°C, mutant enzyme K51A); Aeromonas jandaei [Liu 1997]
- 8.1 mM-1 s-1 for L-allo-threonine (pH 8.0, 30°C, wild-type enzyme); Aeromonas jandaei [Liu 1997]
- 83.3 mM-1 s-1 for L-allo-threonine (pH 8.0, 30°C, mutant enzyme H128Y/S292R); Aeromonas jandaei [Qin 2014]

Specific activity:
- 208 µmol/min/mg (DL-threo-beta-phenylserine, pH 7.4, temperature not specified in the publication); Aeromonas jandaei [Kataoka 1997]
- 217 µmol/min/mg (DL-threo-3,4-dihydroxyphenylserine, pH 7.4, temperature not specified in the publication); Aeromonas jandaei [Kataoka 1997]
- 37.1 µmol/min/mg (DL-beta-hydroxynorvaline, pH 7.4, temperature not specified in the publication); Aeromonas jandaei [Kataoka 1997]
- 45.2 µmol/min/mg (L-allo-threonine, pH 7.4, temperature not specified in the publication); Aeromonas jandaei [Kataoka 1997]
- 8.4 µmol/min/mg (pH 8.0, 30°C); Aeromonas jandaei [Liu 1997]

Variants:
- D168N (mutation reduces the specific activity, which is partially restored by the addition of excess pyridoxal 5'-phosphate to the reaction mixture. The mutant enzyme is able to catalyse the aldol synthesis of L-beta-phenylserine from benzaldehyde and glycine with yields similar to the wild-type enzyme); Aeromonas jandaei [Fesko 2018]
- D168S (mutation reduces the specific activity, which is partially restored by the addition of excess pyridoxal 5'-phosphate to the reaction mixture. The mutant enzyme is able to catalyse the aldol synthesis of L-beta-phenylserine from benzaldehyde and glycine with yields similar to the wild-type enzyme); Aeromonas jandaei [Fesko 2018]
- D168T (mutation reduces the specific activity, which is partially restored by the addition of excess pyridoxal 5'-phosphate to the reaction mixture. The mutant enzyme is able to catalyse the aldol synthesis of L-beta-phenylserine from benzaldehyde and glycine with yields similar to the wild-type enzyme); Aeromonas jandaei [Fesko 2018]
- D168V (mutation reduces the specific activity, which is partially restored by the addition of excess pyridoxal 5'-phosphate to the reaction mixture. The mutant enzyme is able to catalyse the aldol synthesis of L-beta-phenylserine from benzaldehyde and glycine with yields similar to the wild-type enzyme); Aeromonas jandaei [Fesko 2018]
- H128Y (8.4fold increase in activity towards L-threonine and a 2.0fold increase towards L-allo-threonine compared with the wild-type enzyme); Aeromonas jandaei [Qin 2014]
- H128Y/S292R (3fold and 322fold increased kcat/Km values towards towards L-allo-threonine and L-threonine compared with the wild-type enzyme); Aeromonas jandaei [Qin 2014]
- K199A (catalytically inactive mutant enzyme); Aeromonas jandaei [Liu 1997]
- K199R (mutation reduces the specific activity of the enzyme by 5000fold, which can be partially restored by adding an excess of pyridoxal 5'-phosphate to the reaction medium); Aeromonas jandaei [Fesko 2018]
- K224A (mutant enzyme shows properties similar to the wild type enzyme); Aeromonas jandaei [Liu 1997]
- K51A (mutant enzyme shows properties similar to the wild type enzyme); Aeromonas jandaei [Liu 1997]
- R171F (loss of specific activity by more than 2000fold. pyridoxal 5'-phosphate-glycine complex is not obtained for the mutant. The mutant is not active in the aldol condensation reaction to produce L-beta-phenylserine); Aeromonas jandaei [Fesko 2018]
- R231A (the mutant enzyme racemizes L-alanine to D-alanine, whereas the wild-type enzyme is not active towards L-alanine); Aeromonas jandaei [Fesko 2018]
- R313H (catalytic activity of the mutant in the retro-aldol cleavage of L-allo-threonine is decreased by 200fold mainly due to increase in Km. Mutation hinders the formation of the quinonoid complex to stabilize the carbanion after initial bond cleavage. L-beta-Phenylserine product in the aldol condensation is obtained with the conversion rate similar to the wild-type enzyme); Aeromonas jandaei [Fesko 2018]
- S292R (improved activity towards L-allo-threonine and L-threonine); Aeromonas jandaei [Qin 2014]

Subunits:
- tetramer (4 * 36294, calculated from sequence); Aeromonas jandaei [Liu 1997]
- tetramer (4 * 38000, SDS-PAGE); Aeromonas jandaei [Kataoka 1997]

Molecular weight:
- 160000 Da (gel filtration); Aeromonas jandaei [Kataoka 1997]
- 36294 Da (4 * 36294, calculated from sequence); Aeromonas jandaei [Liu 1997]
- 38000 Da (4 * 38000, SDS-PAGE); Aeromonas jandaei [Kataoka 1997]

pH optimum:
- 7.4 (assay at); Aeromonas jandaei [Kataoka 1997]
- 8 (assay at); Aeromonas jandaei [Liu 1997]

Temperature optimum:
- 30 °C (assay at); Aeromonas jandaei [Liu 1997]

Crystal structure:
- sitting-drop vapour-diffusion method, crystal structures of wild-type enzyme and its mutant H128Y/S292R are determined at 2.59 and 2.50 A resolution; Aeromonas jandaei [Qin 2014]

Cloning:
- expression in Escherichia coli Rosetta(DE3); Aeromonas jandaei [Qin 2014]
- overexpressed in recombinant Escherichia coli cells; Aeromonas jandaei [Liu 1997]

Enzyme: EC 4.1.2.49: L-allo-threonine aldolase.
Class: Lyases > Carbon-carbon lyases > Aldehyde-lyases
Synonyms: L-allo-TA, L-allo-threonine acetaldehyde-lyase
KEGG pathways: Glycine, serine and threonine metabolism
Protein:
- ltaA (O07051); Aeromonas jandaei, Aeromonas jandaei DK-39 [Kataoka 1997, Liu 1997, Qin 2014, Fesko 2018]
Names used:
- L-allo-TA; Aeromonas jandaei [Liu 1997]
- L-allo-threonine acetaldehyde-lyase; Aeromonas jandaei [Kataoka 1997]
- LATA; Aeromonas jandaei [Qin 2014]
- ltaA; Aeromonas jandaei [Qin 2014]

References:
[Kataoka 1997] Kataoka, M.; Wada, M.; Nishi, K.; Yamada, H.; Shimizu, S. Purification and characterization of L-allo-threonine aldolase from Aeromonas jandaei DK-39 (1997), FEMS Microbiol. Lett., 151, 245-248.
[Liu 1997] Liu, J.Q.; Dairi, T.; Kataoka, M.; Shimizu, S.; Yamada, H. L-allo-Threonine aldolase from Aeromonas jandaei DK-39: gene cloning, nucleotide sequencing, and identification of the pyridoxal 5'-phosphate-binding lysine residue by site-directed mutagenesis (1997), J. Bacteriol., 179, 3555-3560.
[Qin 2014] Qin, H.M.; Imai, F.L.; Miyakawa, T.; Kataoka, M.; Kitamura, N.; Urano, N.; Mori, K.; Kawabata, H.; Okai, M.; Ohtsuka, J.; Hou, F.; Nagata, K.; Shimizu, S.; Tanokura, M. L-allo-threonine aldolase with an H128Y/S292R mutation from Aeromonas jandaei DK-39 reveals the structural basis of changes in substrate stereoselectivity (2014), Acta Crystallogr. Sect. D, 70, 1695-1703 .
[Fesko 2018] Fesko, K.; Suplatov, D.; Svedas, V. Bioinformatic analysis of the fold type I PLP-dependent enzymes reveals determinants of reaction specificity in L-threonine aldolase from Aeromonas jandaei (2018), FEBS open bio, 8, 1013-1028 .